3,4-dihydro-5-methyl-1(2H)-isoquinolinone
Rattus norvegicus, Comparative Toxicogenomics Database, MeSH C068870

Interactions in context:
- 3,4-dihydro-5-methyl-1(2H)-isoquinolinone inhibits the reaction [Hydrogen Peroxide results in increased cleavage of CASP3 protein] (PMID 16505238)
- 3,4-dihydro-5-methyl-1(2H)-isoquinolinone inhibits the reaction [Hydrogen Peroxide results in increased cleavage of CASP9 protein] (PMID 16505238)
- 3,4-dihydro-5-methyl-1(2H)-isoquinolinone inhibits the reaction [Glucose results in decreased expression of MAFA mRNA] (PMID 16505238)
- 3,4-dihydro-5-methyl-1(2H)-isoquinolinone inhibits the reaction [Glucose results in decreased expression of MAFA protein] (PMID 16505238)
